Organism: Thermus thermophilus HB27
Source: RegPrecise 3
Regulator type: RNA regulatory element
Size: 2 genes in 1 operons
Method: comparative genomics reconstruction; positions are relative to the first gene's start codon

Regulated operons:
Operon metY-metX
  Element: TCTCTTATCCAGAGC... at -275 (score 49.3)
  metY (TTC0408): O-acetylhomoserine sulfhydrylase (EC 2.5.1.49) / O-succinylhomoserine sulfhydrylase (EC 2.5.1.48)
  metX (TTC0407): Homoserine O-acetyltransferase (EC 2.3.1.31)

Regulon: SAM regulon
Biological process: Methionine biosynthesis
Effector: S-adenosylmethionine
Regulator family: RF00162
Regulog: SAM - Deinococcus-Thermus
